Pathway: germacradienol biosynthesis
Organism: Streptomyces coelicolor (strain ATCC BAA-471 / A3(2) / M145)

Class: Sesquiterpene biosynthesis

Sub-pathway: germacradienol from farnesyl diphosphate
Step 1 of 1: Germacradienol/geosmin synthase, gene cyc2 (SCO6073), UniProt Q9X839, EC 4.2.3.22, 4.2.3.75, 4.1.99.16
  (2E,6E)-farnesyl diphosphate + H2O = (1E,4S,5E,7R)-germacra-1(10),5-dien-11-ol + diphosphate [RHEA:22436] PMID:12556563
  (1E,4S,5E,7R)-germacra-1(10),5-dien-11-ol + H2O = (-)-geosmin + acetone [RHEA:30371] PMID:12556563
  (2E,6E)-farnesyl diphosphate = (-)-germacrene D + diphosphate [RHEA:12016] PMID:12556563
  Cofactors: Mg(2+)
  Function: Tow-domain protein where the N-terminal domain catalyzes the cyclization of farnesyl diphosphate (FPP) to a 85:15 mixture of the sesquiterpene alcohol germacradienol and the sesquiterpene hydrocarbon germacrene D. The C-terminal domain partially converts the germacradienol formed into geosmin, the characteristic odoriferous ('earthy aroma') constituent of Streptomyces species.
